Dephosphorylated mitogen-activated protein kinase SLT2/MPK1 (Mitogen-activated protein kinase SLT2/MPK1, SLT2, UniProt Q00772)

Organism: Saccharomyces cerevisiae S288C
EC: 2.7.11.24

Regulation:
Dual-specificity protein phosphatase SDP1 inhibits (-) Dephosphorylated mitogen-activated protein kinase SLT2/MPK1
Tyrosine-protein phosphatase 2 inhibits (-) Dephosphorylated mitogen-activated protein kinase SLT2/MPK1
Tyrosine-protein phosphatase 3 inhibits (-) Dephosphorylated mitogen-activated protein kinase SLT2/MPK1
Tyrosine-protein phosphatase MSG5 inhibits (-) Dephosphorylated mitogen-activated protein kinase SLT2/MPK1

Function:
Serine/threonine protein kinase involved in a signal transduction pathway that plays a role in yeast cell morphogenesis and cell growth. This pathway seems to start by SMP3; then involve the kinase PKC1 that may act the BCK1 kinase that then phosphorylates MKK1 and MKK2 which themselves phosphorylate the SLT2/MPK1 kinase which itself then phosphorylates and activates the transcription factor RLM1. Directly phosphorylates BCY1 upon TOR complex 1 (TORC1) inhibition. - UniProt